GDP-L-fucose biosynthesis I (from GDP-D-mannose)

Organisms with evidence: Arabidopsis thaliana
Source: PlantCyc 17.0

Reactions in order:
1. GDP-α-D-mannose => GDP-4-dehydro-α-D-rhamnose + H2O (EC 4.2.1.47; GDPMANDEHYDRA-RXN)
   enzyme: GDP-mannose 4,6-dehydratase [Arabidopsis thaliana], gene not recorded; evidence: PMID 9050909, 12501186, 12881408. Note: In Arabidopsis thaliana, a number of mutant alleles affected in the MUR1 gene were isolated which exhibited 50- to 200-fold reductions in L-fucose in the cell walls of shoot organs while the L-fucose content in roots was only reduced by 40%. The MUR1 gene was expressed into E.coli and shown to have GDP-D-mannose 4,6-dehydratase activity. The enzyme was later purified and crystallized, demonstrating that it forms a tetramer complexed with NADPH and GDP. Another study showed that MUR1 alone, heterologously expressed in yeast cytoplasm, is unstable and requires interaction with GDP-4-keto-6-deoxymannose-3,5-epimerase-4-reductase (GER1).
   enzyme: GDP-mannose 4,6-dehydratase [Arabidopsis thaliana], encoded by AT3G51160
2. GDP-4-dehydro-α-D-rhamnose => GDP-4-dehydro-6-deoxy-β-L-galactose (EC 5; FCLEPIM-RXN)
   no enzyme is linked to this step in the database
3. GDP-4-dehydro-6-deoxy-β-L-galactose + NADPH + H+ => GDP-β-L-fucose + NADP+ (EC 1; FCLREDUCT-RXN)
   no enzyme is linked to this step in the database

Genes (1): AT3G51160

Identifier: PWY-66
Pathway class: GDP-sugar Biosynthesis
Linked pathways: GDP-α-D-mannose -> GDP-mannose biosynthesis
References: PMID 10923700, 5499960, 16661104, 6734630, 12881408

Summary:
General Information: L-Fucose is an important monosaccharide found in a diverse array of organisms. It is a carbohydrate component of bacterial lipopolysaccharides, mammalian and plant glycoproteins (such as the human antigenic glycoproteins or glycolipids of erythrocyte membranes) and various plant cell wall polysaccharides. It is found in xyloglucans and rhamnogalacturonans I and II. Fucosylation is performed by fucosyltransferases which require the activated form GDP-L-fucose (GDP-Fuc) as the donor substrate. The formation of UDP-Fuc occurs via two routes: a) a de novo synthesis route from GDP-D-mannose (this pathway), and b) a salvage pathway leading to the formation of UDP-Fuc from free L-fucose (GDP-L-fucose biosynthesis II (from L-fucose)). Key Notes on the Enzymes: The de novo synthesis of GDP-Fuc from GDP-D-mannose (GDP-Man) comprises three catalytic steps, a 4,6-dehydration, a 3,5-epimerization, and a 4-reduction. The first reaction step is catalyzed by GDP-D-mannose-4,6-dehydratase which involved the formation of the intermediate GDP-4-keto-6-deoxy-D-mannose. In Arabidopsis, the MUR1 encodes a protein which was shown to possess this catalytic activity. In Arabidopsis, E.coli and humans, the second and third reactions steps have been shown to be catalyzed by a single bifunctional polypeptide: GDP-4-keto-6-deoxymannose-3,5-epimerase-4-reductase [PMID 12881408, 9525924, 8910301]. The coexpression of Arabidopsis thaliana MUR1 and GER1 (encoding for GDP-4-keto-6-deoxymannose-3,5-epimerase-4-reductase) genes in yeast cells led to the production of GDP-Fuc from GDP-Man [PMID 12881408].
